ydaT to ydaS operon
Bacillus subtilis 168, SubtiWiki

Genes in order:
1. ydaT (BSU_04380): unknown
2. ydaS (BSU_04370): unknown

Sigma factor: sigB
